Reactions recorded in HMDB (Homo sapiens)

4-[2-(3,4-dihydroxyphenyl)-3,5,7-trihydroxy-3,4-dihydro-2H-1-benzopyran-8-yl]-2-(3-hydroxyphenyl)-8-[3,4,5-trihydroxy-6-(hydroxymethyl)oxan-2-yl]-3,4-dihydro-2H-1-benzopyran-3,5,7-triol = (6-{4-[2-(3,4-dihydroxyphenyl)-3,5,7-trihydroxy-3,4-dihydro-2H-1-benzopyran-8-yl]-3,5,7-trihydroxy-2-(3-hydroxyphenyl)-3,4-dihydro-2H-1-benzopyran-8-yl}-4,5-dihydroxy-2-(hydroxymethyl)oxan-3-yl)oxidanesulfonic acid
4-[2-(3,4-dihydroxyphenyl)-3,5,7-trihydroxy-3,4-dihydro-2H-1-benzopyran-8-yl]-2-(3-hydroxyphenyl)-8-[3,4,5-trihydroxy-6-(hydroxymethyl)oxan-2-yl]-3,4-dihydro-2H-1-benzopyran-3,5,7-triol = (2-{4-[2-(3,4-dihydroxyphenyl)-3,5,7-trihydroxy-3,4-dihydro-2H-1-benzopyran-8-yl]-3,5,7-trihydroxy-2-(3-hydroxyphenyl)-3,4-dihydro-2H-1-benzopyran-8-yl}-3,5-dihydroxy-6-(hydroxymethyl)oxan-4-yl)oxidanesulfonic acid
4-[2-(3,4-dihydroxyphenyl)-3,5,7-trihydroxy-3,4-dihydro-2H-1-benzopyran-8-yl]-2-(3-hydroxyphenyl)-8-[3,4,5-trihydroxy-6-(hydroxymethyl)oxan-2-yl]-3,4-dihydro-2H-1-benzopyran-3,5,7-triol = (2-{4-[2-(3,4-dihydroxyphenyl)-3,5,7-trihydroxy-3,4-dihydro-2H-1-benzopyran-8-yl]-3,5,7-trihydroxy-2-(3-hydroxyphenyl)-3,4-dihydro-2H-1-benzopyran-8-yl}-4,5-dihydroxy-6-(hydroxymethyl)oxan-3-yl)oxidanesulfonic acid
4-[2-(3,4-dihydroxyphenyl)-3,5,7-trihydroxy-3,4-dihydro-2H-1-benzopyran-8-yl]-2-(3-hydroxyphenyl)-8-[3,4,5-trihydroxy-6-(hydroxymethyl)oxan-2-yl]-3,4-dihydro-2H-1-benzopyran-3,5,7-triol = 2-(3-hydroxyphenyl)-4-[3,5,7-trihydroxy-2-(4-hydroxy-3-methoxyphenyl)-3,4-dihydro-2H-1-benzopyran-8-yl]-8-[3,4,5-trihydroxy-6-(hydroxymethyl)oxan-2-yl]-3,4-dihydro-2H-1-benzopyran-3,5,7-triol
2-(3,4-dihydroxyphenyl)-4-[3,5,7-trihydroxy-2-(3-hydroxyphenyl)-3,4-dihydro-2H-1-benzopyran-8-yl]-8-[3,4,5-trihydroxy-6-(hydroxymethyl)oxan-2-yl]-3,4-dihydro-2H-1-benzopyran-3,5,7-triol = 3,4,5-trihydroxy-6-(2-hydroxy-5-{3,5,7-trihydroxy-4-[3,5,7-trihydroxy-2-(3-hydroxyphenyl)-3,4-dihydro-2H-1-benzopyran-8-yl]-8-[3,4,5-trihydroxy-6-(hydroxymethyl)oxan-2-yl]-3,4-dihydro-2H-1-benzopyran-2-yl}phenoxy)oxane-2-carboxylic acid
2-(3,4-dihydroxyphenyl)-4-[3,5,7-trihydroxy-2-(3-hydroxyphenyl)-3,4-dihydro-2H-1-benzopyran-8-yl]-8-[3,4,5-trihydroxy-6-(hydroxymethyl)oxan-2-yl]-3,4-dihydro-2H-1-benzopyran-3,5,7-triol = 3,4,5-trihydroxy-6-(2-hydroxy-4-{3,5,7-trihydroxy-4-[3,5,7-trihydroxy-2-(3-hydroxyphenyl)-3,4-dihydro-2H-1-benzopyran-8-yl]-8-[3,4,5-trihydroxy-6-(hydroxymethyl)oxan-2-yl]-3,4-dihydro-2H-1-benzopyran-2-yl}phenoxy)oxane-2-carboxylic acid
2-(3,4-dihydroxyphenyl)-4-[3,5,7-trihydroxy-2-(3-hydroxyphenyl)-3,4-dihydro-2H-1-benzopyran-8-yl]-8-[3,4,5-trihydroxy-6-(hydroxymethyl)oxan-2-yl]-3,4-dihydro-2H-1-benzopyran-3,5,7-triol = 6-{[2-(3,4-dihydroxyphenyl)-3,5-dihydroxy-4-[3,5,7-trihydroxy-2-(3-hydroxyphenyl)-3,4-dihydro-2H-1-benzopyran-8-yl]-8-[3,4,5-trihydroxy-6-(hydroxymethyl)oxan-2-yl]-3,4-dihydro-2H-1-benzopyran-7-yl]oxy}-3,4,5-trihydroxyoxane-2-carboxylic acid
2-(3,4-dihydroxyphenyl)-4-[3,5,7-trihydroxy-2-(3-hydroxyphenyl)-3,4-dihydro-2H-1-benzopyran-8-yl]-8-[3,4,5-trihydroxy-6-(hydroxymethyl)oxan-2-yl]-3,4-dihydro-2H-1-benzopyran-3,5,7-triol = 6-{[2-(3,4-dihydroxyphenyl)-3,7-dihydroxy-4-[3,5,7-trihydroxy-2-(3-hydroxyphenyl)-3,4-dihydro-2H-1-benzopyran-8-yl]-8-[3,4,5-trihydroxy-6-(hydroxymethyl)oxan-2-yl]-3,4-dihydro-2H-1-benzopyran-5-yl]oxy}-3,4,5-trihydroxyoxane-2-carboxylic acid
2-(3,4-dihydroxyphenyl)-4-[3,5,7-trihydroxy-2-(3-hydroxyphenyl)-3,4-dihydro-2H-1-benzopyran-8-yl]-8-[3,4,5-trihydroxy-6-(hydroxymethyl)oxan-2-yl]-3,4-dihydro-2H-1-benzopyran-3,5,7-triol = 6-(3-{8-[2-(3,4-dihydroxyphenyl)-3,5,7-trihydroxy-8-[3,4,5-trihydroxy-6-(hydroxymethyl)oxan-2-yl]-3,4-dihydro-2H-1-benzopyran-4-yl]-3,5,7-trihydroxy-3,4-dihydro-2H-1-benzopyran-2-yl}phenoxy)-3,4,5-trihydroxyoxane-2-carboxylic acid
2-(3,4-dihydroxyphenyl)-4-[3,5,7-trihydroxy-2-(3-hydroxyphenyl)-3,4-dihydro-2H-1-benzopyran-8-yl]-8-[3,4,5-trihydroxy-6-(hydroxymethyl)oxan-2-yl]-3,4-dihydro-2H-1-benzopyran-3,5,7-triol = 6-({8-[2-(3,4-dihydroxyphenyl)-3,5,7-trihydroxy-8-[3,4,5-trihydroxy-6-(hydroxymethyl)oxan-2-yl]-3,4-dihydro-2H-1-benzopyran-4-yl]-3,5-dihydroxy-2-(3-hydroxyphenyl)-3,4-dihydro-2H-1-benzopyran-7-yl}oxy)-3,4,5-trihydroxyoxane-2-carboxylic acid
2-(3,4-dihydroxyphenyl)-4-[3,5,7-trihydroxy-2-(3-hydroxyphenyl)-3,4-dihydro-2H-1-benzopyran-8-yl]-8-[3,4,5-trihydroxy-6-(hydroxymethyl)oxan-2-yl]-3,4-dihydro-2H-1-benzopyran-3,5,7-triol = (2-hydroxy-5-{3,5,7-trihydroxy-4-[3,5,7-trihydroxy-2-(3-hydroxyphenyl)-3,4-dihydro-2H-1-benzopyran-8-yl]-8-[3,4,5-trihydroxy-6-(hydroxymethyl)oxan-2-yl]-3,4-dihydro-2H-1-benzopyran-2-yl}phenyl)oxidanesulfonic acid
2-(3,4-dihydroxyphenyl)-4-[3,5,7-trihydroxy-2-(3-hydroxyphenyl)-3,4-dihydro-2H-1-benzopyran-8-yl]-8-[3,4,5-trihydroxy-6-(hydroxymethyl)oxan-2-yl]-3,4-dihydro-2H-1-benzopyran-3,5,7-triol = (3-{8-[2-(3,4-dihydroxyphenyl)-3,5,7-trihydroxy-8-[3,4,5-trihydroxy-6-(hydroxymethyl)oxan-2-yl]-3,4-dihydro-2H-1-benzopyran-4-yl]-3,5,7-trihydroxy-3,4-dihydro-2H-1-benzopyran-2-yl}phenyl)oxidanesulfonic acid
2-(3,4-dihydroxyphenyl)-4-[3,5,7-trihydroxy-2-(3-hydroxyphenyl)-3,4-dihydro-2H-1-benzopyran-8-yl]-8-[3,4,5-trihydroxy-6-(hydroxymethyl)oxan-2-yl]-3,4-dihydro-2H-1-benzopyran-3,5,7-triol = ({6-[2-(3,4-dihydroxyphenyl)-3,5,7-trihydroxy-4-[3,5,7-trihydroxy-2-(3-hydroxyphenyl)-3,4-dihydro-2H-1-benzopyran-8-yl]-3,4-dihydro-2H-1-benzopyran-8-yl]-3,4,5-trihydroxyoxan-2-yl}methoxy)sulfonic acid
2-(3,4-dihydroxyphenyl)-4-[3,5,7-trihydroxy-2-(3-hydroxyphenyl)-3,4-dihydro-2H-1-benzopyran-8-yl]-8-[3,4,5-trihydroxy-6-(hydroxymethyl)oxan-2-yl]-3,4-dihydro-2H-1-benzopyran-3,5,7-triol = [2-(3,4-dihydroxyphenyl)-5,7-dihydroxy-4-[3,5,7-trihydroxy-2-(3-hydroxyphenyl)-3,4-dihydro-2H-1-benzopyran-8-yl]-8-[3,4,5-trihydroxy-6-(hydroxymethyl)oxan-2-yl]-3,4-dihydro-2H-1-benzopyran-3-yl]oxidanesulfonic acid
2-(3,4-dihydroxyphenyl)-4-[3,5,7-trihydroxy-2-(3-hydroxyphenyl)-3,4-dihydro-2H-1-benzopyran-8-yl]-8-[3,4,5-trihydroxy-6-(hydroxymethyl)oxan-2-yl]-3,4-dihydro-2H-1-benzopyran-3,5,7-triol = {6-[2-(3,4-dihydroxyphenyl)-3,5,7-trihydroxy-4-[3,5,7-trihydroxy-2-(3-hydroxyphenyl)-3,4-dihydro-2H-1-benzopyran-8-yl]-3,4-dihydro-2H-1-benzopyran-8-yl]-4,5-dihydroxy-2-(hydroxymethyl)oxan-3-yl}oxidanesulfonic acid
2-(3,4-dihydroxyphenyl)-4-[3,5,7-trihydroxy-2-(3-hydroxyphenyl)-3,4-dihydro-2H-1-benzopyran-8-yl]-8-[3,4,5-trihydroxy-6-(hydroxymethyl)oxan-2-yl]-3,4-dihydro-2H-1-benzopyran-3,5,7-triol = {2-[2-(3,4-dihydroxyphenyl)-3,5,7-trihydroxy-4-[3,5,7-trihydroxy-2-(3-hydroxyphenyl)-3,4-dihydro-2H-1-benzopyran-8-yl]-3,4-dihydro-2H-1-benzopyran-8-yl]-3,5-dihydroxy-6-(hydroxymethyl)oxan-4-yl}oxidanesulfonic acid
2-(3,4-dihydroxyphenyl)-4-[3,5,7-trihydroxy-2-(3-hydroxyphenyl)-3,4-dihydro-2H-1-benzopyran-8-yl]-8-[3,4,5-trihydroxy-6-(hydroxymethyl)oxan-2-yl]-3,4-dihydro-2H-1-benzopyran-3,5,7-triol = {2-[2-(3,4-dihydroxyphenyl)-3,5,7-trihydroxy-4-[3,5,7-trihydroxy-2-(3-hydroxyphenyl)-3,4-dihydro-2H-1-benzopyran-8-yl]-3,4-dihydro-2H-1-benzopyran-8-yl]-4,5-dihydroxy-6-(hydroxymethyl)oxan-3-yl}oxidanesulfonic acid
2-(3,4-dihydroxyphenyl)-4-[3,5,7-trihydroxy-2-(3-hydroxyphenyl)-3,4-dihydro-2H-1-benzopyran-8-yl]-8-[3,4,5-trihydroxy-6-(hydroxymethyl)oxan-2-yl]-3,4-dihydro-2H-1-benzopyran-3,5,7-triol = 2-(4-hydroxy-3-methoxyphenyl)-4-[3,5,7-trihydroxy-2-(3-hydroxyphenyl)-3,4-dihydro-2H-1-benzopyran-8-yl]-8-[3,4,5-trihydroxy-6-(hydroxymethyl)oxan-2-yl]-3,4-dihydro-2H-1-benzopyran-3,5,7-triol
2-(3-hydroxyphenyl)-4-[3,5,7-trihydroxy-2-(3-hydroxyphenyl)-3,4-dihydro-2H-1-benzopyran-8-yl]-8-[3,4,5-trihydroxy-6-(hydroxymethyl)oxan-2-yl]-3,4-dihydro-2H-1-benzopyran-3,5,7-triol = 3,4,5-trihydroxy-6-(3-{3,5,7-trihydroxy-4-[3,5,7-trihydroxy-2-(3-hydroxyphenyl)-3,4-dihydro-2H-1-benzopyran-8-yl]-8-[3,4,5-trihydroxy-6-(hydroxymethyl)oxan-2-yl]-3,4-dihydro-2H-1-benzopyran-2-yl}phenoxy)oxane-2-carboxylic acid
2-(3-hydroxyphenyl)-4-[3,5,7-trihydroxy-2-(3-hydroxyphenyl)-3,4-dihydro-2H-1-benzopyran-8-yl]-8-[3,4,5-trihydroxy-6-(hydroxymethyl)oxan-2-yl]-3,4-dihydro-2H-1-benzopyran-3,5,7-triol = 6-{[3,5-dihydroxy-2-(3-hydroxyphenyl)-4-[3,5,7-trihydroxy-2-(3-hydroxyphenyl)-3,4-dihydro-2H-1-benzopyran-8-yl]-8-[3,4,5-trihydroxy-6-(hydroxymethyl)oxan-2-yl]-3,4-dihydro-2H-1-benzopyran-7-yl]oxy}-3,4,5-trihydroxyoxane-2-carboxylic acid
2-(3-hydroxyphenyl)-4-[3,5,7-trihydroxy-2-(3-hydroxyphenyl)-3,4-dihydro-2H-1-benzopyran-8-yl]-8-[3,4,5-trihydroxy-6-(hydroxymethyl)oxan-2-yl]-3,4-dihydro-2H-1-benzopyran-3,5,7-triol = 6-{[3,7-dihydroxy-2-(3-hydroxyphenyl)-4-[3,5,7-trihydroxy-2-(3-hydroxyphenyl)-3,4-dihydro-2H-1-benzopyran-8-yl]-8-[3,4,5-trihydroxy-6-(hydroxymethyl)oxan-2-yl]-3,4-dihydro-2H-1-benzopyran-5-yl]oxy}-3,4,5-trihydroxyoxane-2-carboxylic acid
2-(3-hydroxyphenyl)-4-[3,5,7-trihydroxy-2-(3-hydroxyphenyl)-3,4-dihydro-2H-1-benzopyran-8-yl]-8-[3,4,5-trihydroxy-6-(hydroxymethyl)oxan-2-yl]-3,4-dihydro-2H-1-benzopyran-3,5,7-triol = 3,4,5-trihydroxy-6-(3-{3,5,7-trihydroxy-8-[3,5,7-trihydroxy-2-(3-hydroxyphenyl)-8-[3,4,5-trihydroxy-6-(hydroxymethyl)oxan-2-yl]-3,4-dihydro-2H-1-benzopyran-4-yl]-3,4-dihydro-2H-1-benzopyran-2-yl}phenoxy)oxane-2-carboxylic acid
2-(3-hydroxyphenyl)-4-[3,5,7-trihydroxy-2-(3-hydroxyphenyl)-3,4-dihydro-2H-1-benzopyran-8-yl]-8-[3,4,5-trihydroxy-6-(hydroxymethyl)oxan-2-yl]-3,4-dihydro-2H-1-benzopyran-3,5,7-triol = 6-{[3,5-dihydroxy-2-(3-hydroxyphenyl)-8-[3,5,7-trihydroxy-2-(3-hydroxyphenyl)-8-[3,4,5-trihydroxy-6-(hydroxymethyl)oxan-2-yl]-3,4-dihydro-2H-1-benzopyran-4-yl]-3,4-dihydro-2H-1-benzopyran-7-yl]oxy}-3,4,5-trihydroxyoxane-2-carboxylic acid
2-(3-hydroxyphenyl)-4-[3,5,7-trihydroxy-2-(3-hydroxyphenyl)-3,4-dihydro-2H-1-benzopyran-8-yl]-8-[3,4,5-trihydroxy-6-(hydroxymethyl)oxan-2-yl]-3,4-dihydro-2H-1-benzopyran-3,5,7-triol = (3-{3,5,7-trihydroxy-4-[3,5,7-trihydroxy-2-(3-hydroxyphenyl)-3,4-dihydro-2H-1-benzopyran-8-yl]-8-[3,4,5-trihydroxy-6-(hydroxymethyl)oxan-2-yl]-3,4-dihydro-2H-1-benzopyran-2-yl}phenyl)oxidanesulfonic acid
2-(3-hydroxyphenyl)-4-[3,5,7-trihydroxy-2-(3-hydroxyphenyl)-3,4-dihydro-2H-1-benzopyran-8-yl]-8-[3,4,5-trihydroxy-6-(hydroxymethyl)oxan-2-yl]-3,4-dihydro-2H-1-benzopyran-3,5,7-triol = (3-{3,5,7-trihydroxy-8-[3,5,7-trihydroxy-2-(3-hydroxyphenyl)-8-[3,4,5-trihydroxy-6-(hydroxymethyl)oxan-2-yl]-3,4-dihydro-2H-1-benzopyran-4-yl]-3,4-dihydro-2H-1-benzopyran-2-yl}phenyl)oxidanesulfonic acid
2-(3-hydroxyphenyl)-4-[3,5,7-trihydroxy-2-(3-hydroxyphenyl)-3,4-dihydro-2H-1-benzopyran-8-yl]-8-[3,4,5-trihydroxy-6-(hydroxymethyl)oxan-2-yl]-3,4-dihydro-2H-1-benzopyran-3,5,7-triol = ({3,4,5-trihydroxy-6-[3,5,7-trihydroxy-2-(3-hydroxyphenyl)-4-[3,5,7-trihydroxy-2-(3-hydroxyphenyl)-3,4-dihydro-2H-1-benzopyran-8-yl]-3,4-dihydro-2H-1-benzopyran-8-yl]oxan-2-yl}methoxy)sulfonic acid
2-(3-hydroxyphenyl)-4-[3,5,7-trihydroxy-2-(3-hydroxyphenyl)-3,4-dihydro-2H-1-benzopyran-8-yl]-8-[3,4,5-trihydroxy-6-(hydroxymethyl)oxan-2-yl]-3,4-dihydro-2H-1-benzopyran-3,5,7-triol = [5,7-dihydroxy-2-(3-hydroxyphenyl)-4-[3,5,7-trihydroxy-2-(3-hydroxyphenyl)-3,4-dihydro-2H-1-benzopyran-8-yl]-8-[3,4,5-trihydroxy-6-(hydroxymethyl)oxan-2-yl]-3,4-dihydro-2H-1-benzopyran-3-yl]oxidanesulfonic acid
2-(3-hydroxyphenyl)-4-[3,5,7-trihydroxy-2-(3-hydroxyphenyl)-3,4-dihydro-2H-1-benzopyran-8-yl]-8-[3,4,5-trihydroxy-6-(hydroxymethyl)oxan-2-yl]-3,4-dihydro-2H-1-benzopyran-3,5,7-triol = [4,5-dihydroxy-2-(hydroxymethyl)-6-[3,5,7-trihydroxy-2-(3-hydroxyphenyl)-4-[3,5,7-trihydroxy-2-(3-hydroxyphenyl)-3,4-dihydro-2H-1-benzopyran-8-yl]-3,4-dihydro-2H-1-benzopyran-8-yl]oxan-3-yl]oxidanesulfonic acid
2-(3-hydroxyphenyl)-4-[3,5,7-trihydroxy-2-(3-hydroxyphenyl)-3,4-dihydro-2H-1-benzopyran-8-yl]-8-[3,4,5-trihydroxy-6-(hydroxymethyl)oxan-2-yl]-3,4-dihydro-2H-1-benzopyran-3,5,7-triol = [3,5-dihydroxy-2-(hydroxymethyl)-6-[3,5,7-trihydroxy-2-(3-hydroxyphenyl)-4-[3,5,7-trihydroxy-2-(3-hydroxyphenyl)-3,4-dihydro-2H-1-benzopyran-8-yl]-3,4-dihydro-2H-1-benzopyran-8-yl]oxan-4-yl]oxidanesulfonic acid
2-(3-hydroxyphenyl)-4-[3,5,7-trihydroxy-2-(3-hydroxyphenyl)-3,4-dihydro-2H-1-benzopyran-8-yl]-8-[3,4,5-trihydroxy-6-(hydroxymethyl)oxan-2-yl]-3,4-dihydro-2H-1-benzopyran-3,5,7-triol = [4,5-dihydroxy-6-(hydroxymethyl)-2-[3,5,7-trihydroxy-2-(3-hydroxyphenyl)-4-[3,5,7-trihydroxy-2-(3-hydroxyphenyl)-3,4-dihydro-2H-1-benzopyran-8-yl]-3,4-dihydro-2H-1-benzopyran-8-yl]oxan-3-yl]oxidanesulfonic acid
(2R)-6,8-Diglucopyranosyl-4',5,7-trihydroxyflavanone = ({6-[5,7-dihydroxy-2-(4-hydroxyphenyl)-4-oxo-6-[3,4,5-trihydroxy-6-(hydroxymethyl)oxan-2-yl]-3,4-dihydro-2H-1-benzopyran-8-yl]-3,4,5-trihydroxyoxan-2-yl}methoxy)sulfonic acid
(2R)-6,8-Diglucopyranosyl-4',5,7-trihydroxyflavanone = ({6-[5,7-dihydroxy-2-(4-hydroxyphenyl)-4-oxo-8-[3,4,5-trihydroxy-6-(hydroxymethyl)oxan-2-yl]-3,4-dihydro-2H-1-benzopyran-6-yl]-3,4,5-trihydroxyoxan-2-yl}methoxy)sulfonic acid
(2R)-6,8-Diglucopyranosyl-4',5,7-trihydroxyflavanone = {2-[5,7-dihydroxy-2-(4-hydroxyphenyl)-4-oxo-6-[3,4,5-trihydroxy-6-(hydroxymethyl)oxan-2-yl]-3,4-dihydro-2H-1-benzopyran-8-yl]-4,5-dihydroxy-6-(hydroxymethyl)oxan-3-yl}oxidanesulfonic acid
(2R)-6,8-Diglucopyranosyl-4',5,7-trihydroxyflavanone = {2-[5,7-dihydroxy-2-(4-hydroxyphenyl)-4-oxo-6-[3,4,5-trihydroxy-6-(hydroxymethyl)oxan-2-yl]-3,4-dihydro-2H-1-benzopyran-8-yl]-3,5-dihydroxy-6-(hydroxymethyl)oxan-4-yl}oxidanesulfonic acid
(2R)-6,8-Diglucopyranosyl-4',5,7-trihydroxyflavanone = {6-[5,7-dihydroxy-2-(4-hydroxyphenyl)-4-oxo-6-[3,4,5-trihydroxy-6-(hydroxymethyl)oxan-2-yl]-3,4-dihydro-2H-1-benzopyran-8-yl]-4,5-dihydroxy-2-(hydroxymethyl)oxan-3-yl}oxidanesulfonic acid
(2R)-6,8-Diglucopyranosyl-4',5,7-trihydroxyflavanone = {6-[5,7-dihydroxy-2-(4-hydroxyphenyl)-4-oxo-8-[3,4,5-trihydroxy-6-(hydroxymethyl)oxan-2-yl]-3,4-dihydro-2H-1-benzopyran-6-yl]-4,5-dihydroxy-2-(hydroxymethyl)oxan-3-yl}oxidanesulfonic acid
(2R)-6,8-Diglucopyranosyl-4',5,7-trihydroxyflavanone = {2-[5,7-dihydroxy-2-(4-hydroxyphenyl)-4-oxo-8-[3,4,5-trihydroxy-6-(hydroxymethyl)oxan-2-yl]-3,4-dihydro-2H-1-benzopyran-6-yl]-3,5-dihydroxy-6-(hydroxymethyl)oxan-4-yl}oxidanesulfonic acid
(2R)-6,8-Diglucopyranosyl-4',5,7-trihydroxyflavanone = {2-[5,7-dihydroxy-2-(4-hydroxyphenyl)-4-oxo-8-[3,4,5-trihydroxy-6-(hydroxymethyl)oxan-2-yl]-3,4-dihydro-2H-1-benzopyran-6-yl]-4,5-dihydroxy-6-(hydroxymethyl)oxan-3-yl}oxidanesulfonic acid
5,7-dihydroxy-2-phenyl-6,8-bis[3,4,5-trihydroxy-6-(hydroxymethyl)oxan-2-yl]-3,4-dihydro-2H-1-benzopyran-4-one = 3,4,5-trihydroxy-6-({5-hydroxy-4-oxo-2-phenyl-6,8-bis[3,4,5-trihydroxy-6-(hydroxymethyl)oxan-2-yl]-3,4-dihydro-2H-1-benzopyran-7-yl}oxy)oxane-2-carboxylic acid
5,7-dihydroxy-2-phenyl-6,8-bis[3,4,5-trihydroxy-6-(hydroxymethyl)oxan-2-yl]-3,4-dihydro-2H-1-benzopyran-4-one = 3,4,5-trihydroxy-6-({7-hydroxy-4-oxo-2-phenyl-6,8-bis[3,4,5-trihydroxy-6-(hydroxymethyl)oxan-2-yl]-3,4-dihydro-2H-1-benzopyran-5-yl}oxy)oxane-2-carboxylic acid
5,7-dihydroxy-2-phenyl-6,8-bis[3,4,5-trihydroxy-6-(hydroxymethyl)oxan-2-yl]-3,4-dihydro-2H-1-benzopyran-4-one = [(6-{5,7-dihydroxy-4-oxo-2-phenyl-6-[3,4,5-trihydroxy-6-(hydroxymethyl)oxan-2-yl]-3,4-dihydro-2H-1-benzopyran-8-yl}-3,4,5-trihydroxyoxan-2-yl)methoxy]sulfonic acid
5,7-dihydroxy-2-phenyl-6,8-bis[3,4,5-trihydroxy-6-(hydroxymethyl)oxan-2-yl]-3,4-dihydro-2H-1-benzopyran-4-one = [(6-{5,7-dihydroxy-4-oxo-2-phenyl-8-[3,4,5-trihydroxy-6-(hydroxymethyl)oxan-2-yl]-3,4-dihydro-2H-1-benzopyran-6-yl}-3,4,5-trihydroxyoxan-2-yl)methoxy]sulfonic acid
5,7-dihydroxy-2-phenyl-6,8-bis[3,4,5-trihydroxy-6-(hydroxymethyl)oxan-2-yl]-3,4-dihydro-2H-1-benzopyran-4-one = (2-{5,7-dihydroxy-4-oxo-2-phenyl-6-[3,4,5-trihydroxy-6-(hydroxymethyl)oxan-2-yl]-3,4-dihydro-2H-1-benzopyran-8-yl}-4,5-dihydroxy-6-(hydroxymethyl)oxan-3-yl)oxidanesulfonic acid
5,7-dihydroxy-2-phenyl-6,8-bis[3,4,5-trihydroxy-6-(hydroxymethyl)oxan-2-yl]-3,4-dihydro-2H-1-benzopyran-4-one = (2-{5,7-dihydroxy-4-oxo-2-phenyl-6-[3,4,5-trihydroxy-6-(hydroxymethyl)oxan-2-yl]-3,4-dihydro-2H-1-benzopyran-8-yl}-3,5-dihydroxy-6-(hydroxymethyl)oxan-4-yl)oxidanesulfonic acid
5,7-dihydroxy-2-phenyl-6,8-bis[3,4,5-trihydroxy-6-(hydroxymethyl)oxan-2-yl]-3,4-dihydro-2H-1-benzopyran-4-one = (6-{5,7-dihydroxy-4-oxo-2-phenyl-6-[3,4,5-trihydroxy-6-(hydroxymethyl)oxan-2-yl]-3,4-dihydro-2H-1-benzopyran-8-yl}-4,5-dihydroxy-2-(hydroxymethyl)oxan-3-yl)oxidanesulfonic acid
5,7-dihydroxy-2-phenyl-6,8-bis[3,4,5-trihydroxy-6-(hydroxymethyl)oxan-2-yl]-3,4-dihydro-2H-1-benzopyran-4-one = (6-{5,7-dihydroxy-4-oxo-2-phenyl-8-[3,4,5-trihydroxy-6-(hydroxymethyl)oxan-2-yl]-3,4-dihydro-2H-1-benzopyran-6-yl}-4,5-dihydroxy-2-(hydroxymethyl)oxan-3-yl)oxidanesulfonic acid
5,7-dihydroxy-2-phenyl-6,8-bis[3,4,5-trihydroxy-6-(hydroxymethyl)oxan-2-yl]-3,4-dihydro-2H-1-benzopyran-4-one = (2-{5,7-dihydroxy-4-oxo-2-phenyl-8-[3,4,5-trihydroxy-6-(hydroxymethyl)oxan-2-yl]-3,4-dihydro-2H-1-benzopyran-6-yl}-3,5-dihydroxy-6-(hydroxymethyl)oxan-4-yl)oxidanesulfonic acid
5,7-dihydroxy-2-phenyl-6,8-bis[3,4,5-trihydroxy-6-(hydroxymethyl)oxan-2-yl]-3,4-dihydro-2H-1-benzopyran-4-one = (2-{5,7-dihydroxy-4-oxo-2-phenyl-8-[3,4,5-trihydroxy-6-(hydroxymethyl)oxan-2-yl]-3,4-dihydro-2H-1-benzopyran-6-yl}-4,5-dihydroxy-6-(hydroxymethyl)oxan-3-yl)oxidanesulfonic acid
5,7-dihydroxy-6-[3,4,5-trihydroxy-6-(hydroxymethyl)oxan-2-yl]-8-(3,4,5-trihydroxyoxan-2-yl)-2-(2,4,5-trihydroxyphenyl)-4H-chromen-4-one = 6-(2-{5,7-dihydroxy-4-oxo-6-[3,4,5-trihydroxy-6-(hydroxymethyl)oxan-2-yl]-8-(3,4,5-trihydroxyoxan-2-yl)-4H-chromen-2-yl}-4,5-dihydroxyphenoxy)-3,4,5-trihydroxyoxane-2-carboxylic acid
5,7-dihydroxy-6-[3,4,5-trihydroxy-6-(hydroxymethyl)oxan-2-yl]-8-(3,4,5-trihydroxyoxan-2-yl)-2-(2,4,5-trihydroxyphenyl)-4H-chromen-4-one = 6-(4-{5,7-dihydroxy-4-oxo-6-[3,4,5-trihydroxy-6-(hydroxymethyl)oxan-2-yl]-8-(3,4,5-trihydroxyoxan-2-yl)-4H-chromen-2-yl}-2,5-dihydroxyphenoxy)-3,4,5-trihydroxyoxane-2-carboxylic acid
5,7-dihydroxy-6-[3,4,5-trihydroxy-6-(hydroxymethyl)oxan-2-yl]-8-(3,4,5-trihydroxyoxan-2-yl)-2-(2,4,5-trihydroxyphenyl)-4H-chromen-4-one = 6-(5-{5,7-dihydroxy-4-oxo-6-[3,4,5-trihydroxy-6-(hydroxymethyl)oxan-2-yl]-8-(3,4,5-trihydroxyoxan-2-yl)-4H-chromen-2-yl}-2,4-dihydroxyphenoxy)-3,4,5-trihydroxyoxane-2-carboxylic acid
5,7-dihydroxy-6-[3,4,5-trihydroxy-6-(hydroxymethyl)oxan-2-yl]-8-(3,4,5-trihydroxyoxan-2-yl)-2-(2,4,5-trihydroxyphenyl)-4H-chromen-4-one = 3,4,5-trihydroxy-6-({7-hydroxy-4-oxo-6-[3,4,5-trihydroxy-6-(hydroxymethyl)oxan-2-yl]-8-(3,4,5-trihydroxyoxan-2-yl)-2-(2,4,5-trihydroxyphenyl)-4H-chromen-5-yl}oxy)oxane-2-carboxylic acid
5,7-dihydroxy-6-[3,4,5-trihydroxy-6-(hydroxymethyl)oxan-2-yl]-8-(3,4,5-trihydroxyoxan-2-yl)-2-(2,4,5-trihydroxyphenyl)-4H-chromen-4-one = 3,4,5-trihydroxy-6-({5-hydroxy-4-oxo-6-[3,4,5-trihydroxy-6-(hydroxymethyl)oxan-2-yl]-8-(3,4,5-trihydroxyoxan-2-yl)-2-(2,4,5-trihydroxyphenyl)-4H-chromen-7-yl}oxy)oxane-2-carboxylic acid
5,7-dihydroxy-6-[3,4,5-trihydroxy-6-(hydroxymethyl)oxan-2-yl]-8-(3,4,5-trihydroxyoxan-2-yl)-2-(2,4,5-trihydroxyphenyl)-4H-chromen-4-one = ({6-[5,7-dihydroxy-4-oxo-8-(3,4,5-trihydroxyoxan-2-yl)-2-(2,4,5-trihydroxyphenyl)-4H-chromen-6-yl]-3,4,5-trihydroxyoxan-2-yl}methoxy)sulfonic acid
5,7-dihydroxy-6-[3,4,5-trihydroxy-6-(hydroxymethyl)oxan-2-yl]-8-(3,4,5-trihydroxyoxan-2-yl)-2-(2,4,5-trihydroxyphenyl)-4H-chromen-4-one = (2-{5,7-dihydroxy-4-oxo-6-[3,4,5-trihydroxy-6-(hydroxymethyl)oxan-2-yl]-2-(2,4,5-trihydroxyphenyl)-4H-chromen-8-yl}-4,5-dihydroxyoxan-3-yl)oxidanesulfonic acid
5,7-dihydroxy-6-[3,4,5-trihydroxy-6-(hydroxymethyl)oxan-2-yl]-8-(3,4,5-trihydroxyoxan-2-yl)-2-(2,4,5-trihydroxyphenyl)-4H-chromen-4-one = (2-{5,7-dihydroxy-4-oxo-6-[3,4,5-trihydroxy-6-(hydroxymethyl)oxan-2-yl]-2-(2,4,5-trihydroxyphenyl)-4H-chromen-8-yl}-3,5-dihydroxyoxan-4-yl)oxidanesulfonic acid
5,7-dihydroxy-6-[3,4,5-trihydroxy-6-(hydroxymethyl)oxan-2-yl]-8-(3,4,5-trihydroxyoxan-2-yl)-2-(2,4,5-trihydroxyphenyl)-4H-chromen-4-one = (6-{5,7-dihydroxy-4-oxo-6-[3,4,5-trihydroxy-6-(hydroxymethyl)oxan-2-yl]-2-(2,4,5-trihydroxyphenyl)-4H-chromen-8-yl}-4,5-dihydroxyoxan-3-yl)oxidanesulfonic acid
5,7-dihydroxy-6-[3,4,5-trihydroxy-6-(hydroxymethyl)oxan-2-yl]-8-(3,4,5-trihydroxyoxan-2-yl)-2-(2,4,5-trihydroxyphenyl)-4H-chromen-4-one = {6-[5,7-dihydroxy-4-oxo-8-(3,4,5-trihydroxyoxan-2-yl)-2-(2,4,5-trihydroxyphenyl)-4H-chromen-6-yl]-4,5-dihydroxy-2-(hydroxymethyl)oxan-3-yl}oxidanesulfonic acid
5,7-dihydroxy-6-[3,4,5-trihydroxy-6-(hydroxymethyl)oxan-2-yl]-8-(3,4,5-trihydroxyoxan-2-yl)-2-(2,4,5-trihydroxyphenyl)-4H-chromen-4-one = {2-[5,7-dihydroxy-4-oxo-8-(3,4,5-trihydroxyoxan-2-yl)-2-(2,4,5-trihydroxyphenyl)-4H-chromen-6-yl]-3,5-dihydroxy-6-(hydroxymethyl)oxan-4-yl}oxidanesulfonic acid
5,7-dihydroxy-6-[3,4,5-trihydroxy-6-(hydroxymethyl)oxan-2-yl]-8-(3,4,5-trihydroxyoxan-2-yl)-2-(2,4,5-trihydroxyphenyl)-4H-chromen-4-one = {2-[5,7-dihydroxy-4-oxo-8-(3,4,5-trihydroxyoxan-2-yl)-2-(2,4,5-trihydroxyphenyl)-4H-chromen-6-yl]-4,5-dihydroxy-6-(hydroxymethyl)oxan-3-yl}oxidanesulfonic acid